MNXR180504: Protochlorophyllide Oxidoreductase

Reaction: chlorophyllide a (MNXM1108183) [side 1] + NADP(+) (MNXM5) [side 2] = Monovinyl Chlorophyllide (MNXM570906) [side 1] + NADPH (MNXM738702) [side 1]
Not balanced or not checked. Transport between compartments.
Compounds:
- chlorophyllide a (MNXM1108183; chebi:16900), C35H34MgN4O5, charge 0, SMILES C=CC1=C2C=C3C(C)=C(CC)C4=[N+]3[Mg-2]35N2C(=C1C)C=C1[C@@H](C)[C@H](CCC(=O)O)C(=[N+]13)C1=C2C(=C(C)C(=C4)N25)C(=O)[C@@H]1C(=O)OC
- NADP(+) (MNXM5; chebi:58349), C21H25N7O17P3, charge -3, SMILES NC(=O)C1=CC=C[N+]([C@@H]2O[C@H](COP(=O)([O-])OP(=O)([O-])OC[C@H]3O[C@@H](N4C=NC5=C4N=CN=C5N)[C@H](OP(=O)([O-])[O-])[C@@H]3O)[C@@H](O)[C@H]2O)=C1
- Monovinyl Chlorophyllide (MNXM570906; seedM:cpd29997)
- NADPH (MNXM738702; chebi:57783), C21H26N7O17P3, charge -4, SMILES NC(=O)C1=CN([C@@H]2O[C@H](COP(=O)([O-])OP(=O)([O-])OC[C@H]3O[C@@H](N4C=NC5=C4N=CN=C5N)[C@H](OP(=O)([O-])[O-])[C@@H]3O)[C@@H](O)[C@H]2O)C=CC1

The same reaction in each source database:
- ModelSEED rxn34016 (Protochlorophyllide Oxidoreductase; JM_Cre_413): NADPH [inside] + Monovinyl Chlorophyllide [inside] = NADP [outside] + Chlorophyllide [inside]
